One subsystem of iLF82_1304, a genome-scale metabolic model of Escherichia coli LF82: 1 reaction and 1 gene.

- ATP + DAMP <=> ADP + DADP in the cytosol. Deoxyadenylate kinase (EC 2.7.4.11, 2.7.4.13, 2.7.4.3), encoded by adk.

Subsystem: purine metabolism